Erythrityl tetranitrate (USAN)
KEGG drug D04051
Also called: Eritrityl tetranitrate (INN); Cardilate (TN)

Properties:
Formula: C4H6N4O12
Exact mass: 301.9982
Mol weight: 302.11

Efficacy:
Vasodilator (coronary), Atrial natriuretic peptide receptor agonist

Targets:
NPR

Pathways of the targets:
Vascular smooth muscle contraction (hsa04270)

Class:
Cardiovascular agent
DG01657  Nitrovasodilator

Classification:
Anatomical Therapeutic Chemical (ATC) classification > C CARDIOVASCULAR SYSTEM > C01 CARDIAC THERAPY > C01D VASODILATORS USED IN CARDIAC DISEASES > C01DA Organic nitrates > C01DA13 Eritrityl tetranitrate
Drug groups > Cardiovascular agent > DG01657  Nitrovasodilator
Target-based classification of drugs > Protein kinases > Serine/threonine kinases > Other > NPR

Comment:
Organic nitrate
ATC code: C01DA13

Cross-references:
CAS: 7297-25-8
PubChem: 47206013
LigandBox: D04051
NIKKAJI: J8.922B
